NOS2
Organism: Homo sapiens

Complexes listed under this subunit:
NOS2 x4 [PDB; PDB:3e7g, PDB:4cx7, PDB:3ej8, PDB:1nsi, PDB:4nos, PDB:2nsi]